Pathway figure: TNF Signaling Pathway (Retrieved from KEGG) as One of the Pathways of Brazilin Targets in Metastatic Breast Cancer
Paper: Integrative Bioinformatics Analysis Reveals Potential Target Genes and TNFα Signaling Inhibition by Brazilin in Metastatic Breast Cancer Cells. Adam Hermawan, et al. Asian Pac J Cancer Prev. 2020 Sep;21(9):2751-2762. PMC7779440, F3
Candidate Homo sapiens genes, from OCR of the figure and alias matching: TNF, FADD, CASP3, ITCH, LIF, NEB, MME, MMP14, SELE
Candidate Mus musculus genes, from OCR of the figure and alias matching: Tnf, Fadd, Casp3, Itch, Lif, Neb, Mme, Mmp14, nd, Sele, Rip
